EC 2.1.1.190: 23S rRNA (uracil(1939)-C(5))-methyltransferase

Reaction catalysed:
- uridine(1939) in 23S rRNA + S-adenosyl-L-methionine = 5-methyluridine(1939) in 23S rRNA + S-adenosyl-L-homocysteine + H(+)
Other names: RNA uridine methyltransferase A
Comments:
- The enzyme specifically methylates uracil(1939) at C(5) in 23S rRNA.
- The enzyme contains an [4Fe-4S] cluster coordinated by four conserved cysteine residues.
Class: Transferases (EC 2.-.-.-) > Transferring one-carbon groups (EC 2.1.-.-) > Methyltransferases (EC 2.1.1.-)
Rhea reactions: uridine(1939) in 23S rRNA + S-adenosyl-L-methionine = 5-methyluridine(1939) in 23S rRNA + S-adenosyl-L-homocysteine + H(+) (RHEA:42908)

Swiss-Prot proteins (163 in 163 organisms):
- Acidithiobacillus ferrooxidans (strain ATCC 23270 / DSM 14882 / CIP 104768 / NCIMB 8455) (Ferrobacillus ferrooxidans (strain ATCC 23270)): rlmD (B7J921)
- Acidithiobacillus ferrooxidans (strain ATCC 53993 / BNL-5-31) (Leptospirillum ferrooxidans (ATCC 53993)): rlmD (B5EPA4)
- Acidovorax sp. (strain JS42): rlmD (A1W8J9)
- Acinetobacter baumannii (strain AB0057): rlmD (B7I675)
- Acinetobacter baumannii (strain AB307-0294): rlmD (B7H018)
- Acinetobacter baumannii (strain ACICU): rlmD (B2HTF7)
- Acinetobacter baumannii (strain AYE): rlmD (B0V5N2)
- Acinetobacter baumannii (strain SDF): rlmD (B0VKL3)
- Acinetobacter baylyi (strain ATCC 33305 / BD413 / ADP1): rlmD (Q6F847)
- Aeromonas hydrophila subsp. hydrophila (strain ATCC 7966 / DSM 30187 / BCRC 13018 / CCUG 14551 / JCM 1027 / KCTC 2358 / NCIMB 9240 / NCTC 8049): rlmD (A0KGG9)
- Aeromonas salmonicida (strain A449): rlmD (A4SRC5)
- Albidiferax ferrireducens (strain ATCC BAA-621 / DSM 15236 / T118) (Rhodoferax ferrireducens): rlmD (Q21UR3)
- Alcanivorax borkumensis (strain ATCC 700651 / DSM 11573 / NCIMB 13689 / SK2): rlmD (Q0VP26)
- Aliivibrio fischeri (strain ATCC 700601 / ES114) (Vibrio fischeri): rlmD (Q5E320)
- Aliivibrio fischeri (strain MJ11) (Vibrio fischeri): rlmD (B5FAG4)
- Aliivibrio salmonicida (strain LFI1238) (Vibrio salmonicida (strain LFI1238)): rlmD (B6EKM3)
- Alkalilimnicola ehrlichii (strain ATCC BAA-1101 / DSM 17681 / MLHE-1): rlmD (Q0A8Y4)
- Alteromonas mediterranea (strain DSM 17117 / CIP 110805 / LMG 28347 / Deep ecotype): rlmD (F2GA29)
- Alteromonas naphthalenivorans: rlmD (F5ZEI8)
- Aromatoleum aromaticum (strain DSM 19018 / LMG 30748 / EbN1) (Azoarcus sp. (strain EbN1)): rlmD (Q5P841)
- Azoarcus olearius: rlmD (A1K4G2)
- Bacillus subtilis (strain 168): rlmCD (O31503)
- Bordetella avium (strain 197N): rlmD (Q2L016)
- Bordetella bronchiseptica (strain ATCC BAA-588 / NCTC 13252 / RB50) (Alcaligenes bronchisepticus): rlmD (Q7WI42)
- Bordetella parapertussis (strain 12822 / ATCC BAA-587 / NCTC 13253): rlmD (Q7W676)
- Bordetella pertussis (strain Tohama I / ATCC BAA-589 / NCTC 13251): rlmD (Q7VXM6)
- Burkholderia ambifaria (strain ATCC BAA-244 / DSM 16087 / CCUG 44356 / LMG 19182 / AMMD) (Burkholderia cepacia (strain AMMD)): rlmD (Q0BEW2)
- Burkholderia cenocepacia (strain HI2424): rlmD (A0K7U1)
- Burkholderia lata (strain ATCC 17760 / DSM 23089 / LMG 22485 / NCIMB 9086 / R18194 / 383): rlmD (Q39FQ4)
- Burkholderia mallei (strain ATCC 23344): rlmD (Q62JV9)
- Burkholderia orbicola (strain AU 1054): rlmD (Q1BGX9)
- Burkholderia pseudomallei (strain 1710b): rlmD (Q3JRP8)
- Burkholderia pseudomallei (strain K96243): rlmD (Q63UT8)
- Burkholderia thailandensis (strain ATCC 700388 / DSM 13276 / CCUG 48851 / CIP 106301 / E264): rlmD (Q2SWE9)
- Cellvibrio japonicus (strain Ueda107) (Pseudomonas fluorescens subsp. cellulosa): rlmD (B3PL62)
- Chromobacterium violaceum (strain ATCC 12472 / DSM 30191 / JCM 1249 / CCUG 213 / NBRC 12614 / NCIMB 9131 / NCTC 9757 / MK): rlmD (Q7NWP9)
- Chromohalobacter israelensis (strain ATCC BAA-138 / DSM 3043 / CIP 106854 / NCIMB 13768 / 1H11) (Chromohalobacter salexigens): rlmD (Q1QX18)
- Citrobacter koseri (strain ATCC BAA-895 / CDC 4225-83 / SGSC4696): rlmD (A8ANZ1)
- Colwellia psychrerythraea (strain 34H / ATCC BAA-681) (Vibrio psychroerythus): rlmD (Q47WQ1)
- Cronobacter sakazakii (strain ATCC BAA-894) (Enterobacter sakazakii): rlmD (A7MQZ8)
- Cupriavidus metallidurans (strain ATCC 43123 / DSM 2839 / NBRC 102507 / CH34) (Ralstonia metallidurans): rlmD (Q1LLI5)
- Cupriavidus necator (strain ATCC 17699 / DSM 428 / KCTC 22496 / NCIMB 10442 / H16 / Stanier 337) (Ralstonia eutropha): rlmD (Q0K956)
- Cupriavidus pinatubonensis (strain JMP 134 / LMG 1197) (Cupriavidus necator (strain JMP 134)): rlmD (Q46ZH7)
- Dechloromonas aromatica (strain RCB): rlmD (Q47HS4)
- Dichelobacter nodosus (strain VCS1703A): rlmD (A5EXR9)
- Edwardsiella ictaluri (strain 93-146): rlmD (C5B8X6)
- Enterobacter sp. (strain 638): rlmD (A4WDX1)
- Erwinia tasmaniensis (strain DSM 17950 / CFBP 7177 / CIP 109463 / NCPPB 4357 / Et1/99): rlmD (B2VFZ2)
- Escherichia coli (strain K12): rlmD (P55135)
- Escherichia coli (strain UTI89 / UPEC): rlmD (Q1R7Q7)
- Escherichia coli O157:H7: rlmD (Q8XED8)
- Escherichia coli O1:K1 / APEC: rlmD (A1AEX2)
- Escherichia coli O6:H1 (strain CFT073 / ATCC 700928 / UPEC): rlmD (Q8FEG6)
- Escherichia coli O6:K15:H31 (strain 536 / UPEC): rlmD (Q0TE74)
- Ferrimonas balearica (strain DSM 9799 / CCM 4581 / KCTC 23876 / PAT): rlmD (E1SSZ4)
- Francisella tularensis subsp. holarctica (strain LVS): rlmD (Q2A275)
- Francisella tularensis subsp. holarctica (strain OSU18): rlmD (Q0BKU7)
- Francisella tularensis subsp. novicida (strain ATCC 15482 / CCUG 33449 / U112): rlmD (A0Q5J5)
- Francisella tularensis subsp. tularensis (strain FSC 198): rlmD (Q14IC3)
- Francisella tularensis subsp. tularensis (strain SCHU S4 / Schu 4): rlmD (Q5NGX1)
- Haemophilus ducreyi (strain 35000HP / ATCC 700724): rlmD (Q7VKU9)
- Haemophilus influenzae (strain 86-028NP): rlmD (Q4QNK7)
- Haemophilus influenzae (strain ATCC 51907 / DSM 11121 / KW20 / Rd): rlmD (P44643)
- Haemophilus parainfluenzae (strain T3T1): rlmD (E1W218)
- Hahella chejuensis (strain KCTC 2396): rlmD (Q2SL27)
- Halomonas elongata (strain ATCC 33173 / DSM 2581 / NBRC 15536 / NCIMB 2198 / 1H9): rlmD (E1V4F9)
- Histophilus somni (strain 129Pt) (Haemophilus somnus): rlmD (Q0I127)
- Hydrogenovibrio crunogenus (strain DSM 25203 / XCL-2) (Thiomicrospira crunogena): rlmD (Q31DJ1)
- Idiomarina loihiensis (strain ATCC BAA-735 / DSM 15497 / L2-TR): rlmD (Q5R111)
- Klebsiella pneumoniae subsp. pneumoniae (strain ATCC 700721 / MGH 78578): rlmD (A6TD57)
- Klebsiella variicola (strain 342) (Klebsiella pneumoniae): rlmD (B5XV15)
- Legionella pneumophila (strain Corby): rlmD (A5IBU7)
- Legionella pneumophila (strain Lens): rlmD (Q5WW81)
- Legionella pneumophila (strain Paris): rlmD (Q5X5A8)
- Legionella pneumophila subsp. pneumophila (strain Philadelphia 1 / ATCC 33152 / DSM 7513): rlmD (Q5ZVI4)
- Mannheimia succiniciproducens (strain KCTC 0769BP / MBEL55E): rlmD (Q65W13)
- Marinobacter nauticus (strain ATCC 700491 / DSM 11845 / VT8) (Marinobacter aquaeolei): rlmD (A1U2U9)
- Marinomonas mediterranea (strain ATCC 700492 / JCM 21426 / NBRC 103028 / MMB-1): rlmD (F2JTX5)
- Marinomonas posidonica (strain CECT 7376 / NCIMB 14433 / IVIA-Po-181): rlmD (F6CY50)
- Marinomonas sp. (strain MWYL1): rlmD (A6VUQ2)
- Methylobacillus flagellatus (strain ATCC 51484 / DSM 6875 / VKM B-1610 / KT): rlmD (Q1H069)
- Methylococcus capsulatus (strain ATCC 33009 / NCIMB 11132 / Bath): rlmD (Q606W5)
- Neisseria lactamica (strain 020-06): rlmD (E4ZBM0)
- Nitrosococcus oceani (strain ATCC 19707 / BCRC 17464 / JCM 30415 / NCIMB 11848 / C-107): rlmD (Q3JCY2)
- Nitrosospira multiformis (strain ATCC 25196 / NCIMB 11849 / C 71): rlmD (Q2Y6W3)
- Paraburkholderia xenovorans (strain LB400): rlmD (Q13Z67)
- Paracidovorax citrulli (strain AAC00-1) (Acidovorax citrulli): rlmD (A1TSE0)
- Pasteurella multocida (strain Pm70): rlmD (Q9CJX3)
- Pectobacterium atrosepticum (strain SCRI 1043 / ATCC BAA-672) (Erwinia carotovora subsp. atroseptica): rlmD (Q6D178)
- Pectobacterium carotovorum subsp. carotovorum (strain PC1): rlmD (C6DDJ9)
- Photobacterium angustum (strain S14 / CCUG 15956) (Vibrio sp. (strain S14 / CCUG 15956)): rlmD (P55136)
- Photobacterium profundum (strain SS9): rlmD (Q6LMS7)
- Photorhabdus laumondii subsp. laumondii (strain DSM 15139 / CIP 105565 / TT01) (Photorhabdus luminescens subsp. laumondii): rlmD (Q7N839)
- Polaromonas naphthalenivorans (strain CJ2): rlmD (A1VQF1)
- Polaromonas sp. (strain JS666 / ATCC BAA-500): rlmD (Q128S1)
- Polynucleobacter necessarius subsp. necessarius (strain STIR1): rlmD (B1XU70)
- Proteus mirabilis (strain HI4320): rlmD (B4EUF2)
- Pseudoalteromonas translucida (strain TAC 125): rlmD (Q3IDM6)
- Pseudomonas aeruginosa (strain ATCC 15692 / DSM 22644 / CIP 104116 / JCM 14847 / LMG 12228 / 1C / PRS 101 / PAO1): rlmD (Q9I525)
- Pseudomonas aeruginosa (strain UCBPP-PA14): rlmD (Q02I93)
- Pseudomonas entomophila (strain DSM 28517 / CCUG 61470 / CECT 7985 / L48): rlmD (Q1IDL9)
- Pseudomonas fluorescens (strain ATCC BAA-477 / NRRL B-23932 / Pf-5): rlmD (Q4K898)
- Pseudomonas fluorescens (strain Pf0-1): rlmD (Q3K8E9)
- Pseudomonas putida (strain ATCC 47054 / DSM 6125 / CFBP 8728 / NCIMB 11950 / KT2440): rlmD (Q88MB9)
- Pseudomonas savastanoi pv. phaseolicola (strain 1448A / Race 6) (Pseudomonas syringae pv. phaseolicola (strain 1448A / Race 6)): rlmD (Q48FH7)
- Pseudomonas syringae pv. syringae (strain B728a): rlmD (Q4ZQ44)
- Pseudomonas syringae pv. tomato (strain ATCC BAA-871 / DC3000): rlmD (Q885Y8)
- Psychrobacter arcticus (strain DSM 17307 / VKM B-2377 / 273-4): rlmD (Q4FUU5)
- Psychrobacter cryohalolentis (strain ATCC BAA-1226 / DSM 17306 / VKM B-2378 / K5): rlmD (Q1QDU2)
- Psychromonas ingrahamii (strain DSM 17664 / CCUG 51855 / 37): rlmD (A1SSB8)
- Ralstonia nicotianae (strain ATCC BAA-1114 / GMI1000) (Ralstonia solanacearum): rlmD (Q8Y035)
- Ralstonia pickettii (strain 12J): rlmD (B2U9U3)
- Rubrivivax gelatinosus (strain NBRC 100245 / IL144): rlmD (Q9JP88)
- Salmonella choleraesuis (strain SC-B67): rlmD (Q57KF9)
- Salmonella paratyphi A (strain ATCC 9150 / SARB42): rlmD (Q5PEJ4)
- Salmonella typhi: rlmD (Q8Z446)
- Salmonella typhimurium (strain LT2 / SGSC1412 / ATCC 700720): rlmD (Q8ZME1)
- Shewanella amazonensis (strain ATCC BAA-1098 / SB2B): rlmD (A1S4D3)
- Shewanella baltica (strain OS155 / ATCC BAA-1091): rlmD (A3D7B5)
- Shewanella baltica (strain OS185): rlmD (A6WR37)
- Shewanella baltica (strain OS195): rlmD (A9KYI1)
- Shewanella baltica (strain OS223): rlmD (B8E8S1)
- Shewanella denitrificans (strain OS217 / ATCC BAA-1090 / DSM 15013): rlmD (Q12PZ8)
- Shewanella frigidimarina (strain NCIMB 400): rlmD (Q086B4)
- Shewanella halifaxensis (strain HAW-EB4): rlmD (B0TK00)
- Shewanella oneidensis (strain ATCC 700550 / JCM 31522 / CIP 106686 / LMG 19005 / NCIMB 14063 / MR-1): rlmD (Q8EBQ3)
- Shewanella pealeana (strain ATCC 700345 / ANG-SQ1): rlmD (A8H1S1)
- Shewanella piezotolerans (strain WP3 / JCM 13877): rlmD (B8CJP2)
- Shewanella putrefaciens (strain CN-32 / ATCC BAA-453): rlmD (A4Y952)
- Shewanella sediminis (strain HAW-EB3): rlmD (A8FSS4)
- Shewanella sp. (strain ANA-3): rlmD (A0KU76)
- Shewanella sp. (strain MR-4): rlmD (Q0HL77)
- Shewanella sp. (strain MR-7): rlmD (Q0HXI0)
- Shewanella sp. (strain W3-18-1): rlmD (A1RHE4)
- Shewanella woodyi (strain ATCC 51908 / MS32): rlmD (B1KPU0)
- Shigella boydii serotype 4 (strain Sb227): rlmD (Q31XK5)
- Shigella dysenteriae serotype 1 (strain Sd197): rlmD (Q32CD0)
- Shigella flexneri: rlmD (Q83QD5)
- Shigella flexneri serotype 5b (strain 8401): rlmD (Q0T1Q1)
- Shigella sonnei (strain Ss046): rlmD (Q3YY71)
- Stenotrophomonas maltophilia (strain K279a): rlmD (B2FPX2)
- Stenotrophomonas maltophilia (strain R551-3): rlmD (B4SRK6)
- Thiobacillus denitrificans (strain ATCC 25259 / T1): rlmD (Q3SK67)
- Tolumonas auensis (strain DSM 9187 / NBRC 110442 / TA 4): rlmD (C4LBR5)
- Verminephrobacter eiseniae (strain EF01-2): rlmD (A1WME3)
- Vesicomyosocius okutanii subsp. Calyptogena okutanii (strain HA): rlmD (A5CXB2)
- Vibrio atlanticus (strain LGP32) (Vibrio splendidus (strain Mel32)): rlmD (B7VK72)
- Vibrio campbellii (strain ATCC BAA-1116): rlmD (A7MTS9)
- Vibrio cholerae serotype O1 (strain ATCC 39315 / El Tor Inaba N16961): rlmD (Q9KPC1)
- Vibrio cholerae serotype O1 (strain ATCC 39541 / Classical Ogawa 395 / O395): rlmD (A5F5I8)
- Vibrio cholerae serotype O1 (strain M66-2): rlmD (C3LQZ5)
- Vibrio parahaemolyticus serotype O3:K6 (strain RIMD 2210633): rlmD (Q87LP5)
- Vibrio vulnificus (strain CMCP6): rlmD (Q8DC67)
- Vibrio vulnificus (strain YJ016): rlmD (Q7MHP7)
- Xanthomonas campestris pv. campestris (strain 8004): rlmD (Q4USG1)
- Xanthomonas campestris pv. campestris (strain ATCC 33913 / DSM 3586 / NCPPB 528 / LMG 568 / P 25): rlmD (Q8PB48)
- Xanthomonas citri pv. citri (strain 306): rlmD (Q8PMU6)
- Xanthomonas euvesicatoria pv. vesicatoria (strain 85-10) (Xanthomonas campestris pv. vesicatoria): rlmD (Q3BVV1)
- Xanthomonas oryzae pv. oryzae (strain KACC10331 / KXO85): rlmD (Q5H1Q8)
- Xanthomonas oryzae pv. oryzae (strain MAFF 311018): rlmD (Q2P4L7)
- Xylella fastidiosa (strain 9a5c): rlmD (Q9PAY7)
- Xylella fastidiosa (strain Temecula1 / ATCC 700964): rlmD (Q87BR3)
- Yersinia enterocolitica serotype O:8 / biotype 1B (strain NCTC 13174 / 8081): rlmD (A1JJR0)
